Pathway figure: BCL6 targets Tfh genes mainly involved in T cell signaling, differentiation, and migration pathways to drive the GC Tfh phenotype
Paper: BCL6 orchestrates Tfh cell differentiation via multiple distinct mechanisms. Katerina Hatzi, et al. J Exp Med. 2015 Apr 6;212(4):539-553. PMC4387288, F2
Possible Homo sapiens genes, matched automatically to the figure's text: CD4, IL1R1, TGFBR1, IL2RA, IL2RB, IL23R, TGFBR2, IFNGR1, STAT3, PDK1, PRDM1, STAT4, MTOR, STAT1, RORA, TBX21, IFNG, GATA3, STAT6, FOXP3, CCR6, BCL6, KLF2, CCR7

Caption: BCL6 targets Tfh genes mainly involved in T cell signaling, differentiation, and migration pathways to drive the GC Tfh phenotype. (A–E) Graphical representation of BCL6 targeted pathway components involved in T cell receptor signaling (A), Th17 cell differentiation (B), Th2 cell differentiation (C), T reg cell signaling (D), and T cell migration (E). Proteins encoded by genes bound by BCL6 are shown in blue. Data are from two experiments, comprising primary Tfh cells from three human donors.
